homocitrulline
Rattus norvegicus, Comparative Toxicogenomics Database, MeSH C001352

Effects on cell and tissue processes:
- [Cisplatin affects amino acid metabolic process] which results in increased abundance of homocitrulline, in Serum (PMID 39182635)
